pramlintide
Type: peptide, approved drug

Targets:
- AMY1 receptor [CALCR|RAMP1] (agonist; pEC50 9.4-9.4; human; PMID 24169554)
- AMY2 receptor [CALCR|RAMP2] (agonist; pEC50 8.6-8.9; human; PMID 24169554)
- AMY3 receptor [CALCR|RAMP3] (agonist; pEC50 9.1-9.3; human; PMID 24169554)
- CT receptor [CALCR] (agonist; pEC50 8.3; human; PMID 24169554)